TMSB4Y
Organism: Homo sapiens
Identifier: O14604
Protein name: Thymosin beta-4, Y-chromosomal

Regulation collected from pathway and interaction resources:
1. Binding partners, no direction known: ACTG1 [HPRD, Wang; PMID 8416954]; EWSR1 [HPRD, SPIKE; PMID 16189514, 16713569]

Intercellular roles and location: intracellular